Enzyme: protein dithiol oxidoreductase (disulfide-forming)
EC 1.8.4.15
Class: Oxidoreductases > Acting on a sulfur group of donors > With a disulfide as acceptor
Systematic name: protein dithiol:[DsbA protein] oxidoreductase (protein disulfide-forming)
Also called: dsbA (gene name)

Reaction:
a [DsbA protein] carrying a disulfide bond + a [protein] with reduced L-cysteine residues = a [DsbA protein] with reduced L-cysteine residues + a [protein] carrying a disulfide bond

Substrates:
[DsbA protein] carrying a disulfide bond; [protein] with reduced L-cysteine residues

Products:
[DsbA protein] with reduced L-cysteine residues; [protein] carrying a disulfide bond

Comment:
DsbA is a periplasmic thiol:disulfide oxidoreductase found in Gram-negative bacteria that promotes protein disulfide bond formation. DsbA contains a redox active disulfide bond that is catalytically transferred via disulfide exchange to a diverse range of newly translocated protein substrates. The protein is restored to the oxidized state by EC 1.8.5.9, protein dithiol:quinone oxidoreductase DsbB.

Orthologs:
protein dithiol oxidoreductase (disulfide-forming) (dsbA, K03673): E. coli dsbA

History:
EC 1.8.4.15 created 2019

References:
Bardwell JC et al. Identification of a protein required for disulfide bond formation in vivo. Cell 67:581-9 (1991) PMID:1934062
Akiyama Y et al. In vitro catalysis of oxidative folding of disulfide-bonded proteins by the Escherichia coli dsbA (ppfA) gene product. J Biol Chem 267:22440-5 (1992) PMID:1429594
Zapun A et al. The reactive and destabilizing disulfide bond of DsbA, a protein required for protein disulfide bond formation in vivo. Biochemistry 32:5083-92 (1993) PMID:8494885
Bader M et al. Reconstitution of a protein disulfide catalytic system. J Biol Chem 273:10302-7 (1998) PMID:9553083
Guddat LW et al. Crystal structures of reduced and oxidized DsbA: investigation of domain motion and thiolate stabilization. Structure 6:757-67 (1998) PMID:9655827
Kadokura H et al. Snapshots of DsbA in action: detection of proteins in the process of oxidative folding. Science 303:534-7 (2004) PMID:14739460
